coenzyme M biosynthesis I

Organisms with evidence: Methanocaldococcus jannaschii, Roseovarius nubinhibens ISM, Methanosarcina acetivorans
Source: MetaCyc
The source copy stores no step order; order and directions below are inferred from shared metabolites.

Identifier: P261-PWY
Synonyms: CoM biosythesis,2-mercaptoethanesulfonic acid biosynthesis
Pathway class: Coenzyme M Biosynthesis
Expected taxonomic range: Pseudomonadota; Methanopyri; Methanomicrobia; Methanococci; Methanobacteria

Reaction steps:
1. phosphoenolpyruvate + sulfite + H+ => (2R)-phospho-3-sulfolactate (EC 4.4.1.19; 4.4.1.19-RXN)
   enzyme: (2R)-phospho-3-sulfolactate synthase [Methanocaldococcus jannaschii], encoded by comA (MJ0255); cofactors: Mg2+; inhibited by 2-phosphono-3-sulfoproprionate, (2R)-phospho-3-sulfolactate
2. (2R)-phospho-3-sulfolactate + H2O => (2R)-3-sulfolactate + phosphate (EC 3.1.3.71; R229-RXN)
   enzyme: 2-phospho-3-sulfolactate phosphohydrolase [Methanocaldococcus jannaschii], encoded by comB (MJ1140); cofactors: Mg2+; inhibited by Ca2+, EDTA, vanadate (competitive), Cd2+, Cu+, Fe3+, Fe2+
3. (2R)-3-sulfolactate + NAD+ <=> H+ + 3-sulfopyruvate + NADH (EC 1.1.1.337; R230-RXN)
   enzyme: (R)-sulfolactate dehydrogenase, gene not recorded
   enzyme: (2R)-3-sulfolactate dehydrogenase [Methanocaldococcus jannaschii], encoded by comC (MJ1425); located in cytosol
4. H+ + 3-sulfopyruvate => sulfoacetaldehyde + CO2 (EC 4.1.1.79; R231-RXN)
   enzyme: sulfopyruvate decarboxylase [Roseovarius nubinhibens], encoded by comE (A3SN10) + comD (A3SN11)
   enzyme: sulfopyruvate decarboxylase [Methanosarcina acetivorans], encoded by comDE (MA_3298); cofactors: thiamine diphosphate
   enzyme: sulfopyruvate decarboxylase [Methanocaldococcus jannaschii], encoded by comD (MJ0255.1) + comE (MJ0256); cofactors: thiamine diphosphate
5. sulfoacetaldehyde + L-cysteine => H+ + 2-(sulfomethyl)thiazolidine-4-carboxylate + H2O (R232-RXN)
   no enzyme is linked to this step in the database
6. 2-(sulfomethyl)thiazolidine-4-carboxylate + H+ + a reduced unknown electron carrier => sulfoethylcysteine + an oxidized unknown electron carrier (R233-RXN)
   no enzyme is linked to this step in the database
7. sulfoethylcysteine + H2O => ammonium + coenzyme M + pyruvate (R234-RXN)
   no enzyme is linked to this step in the database

Genes (6): comA, comB, comC, comE, comD, comDE
